Lipid IV(A) biosynthesis in Yersinia pestis (strain Pestoides F)

Class: Glycolipid biosynthesis

Sub-pathway: lipid IV(A) from (3R)-3-hydroxytetradecanoyl-[acyl-carrier-protein] and UDP-N-acetyl-alpha-D-glucosamine
Step 1 of 6: Acyl-[acyl-carrier-protein]--UDP-N-acetylglucosamine O-acyltransferase, gene lpxA (YPDSF_1656), UniProt A4TL79, EC 2.3.1.129
  a (3R)-hydroxyacyl-[ACP] + UDP-N-acetyl-alpha-D-glucosamine = a UDP-3-O-[(3R)-3-hydroxyacyl]-N-acetyl-alpha-D-glucosamine + holo-[ACP] [RHEA:67812]
  Location: Cytoplasm
  Function: Involved in the biosynthesis of lipid A, a phosphorylated glycolipid that anchors the lipopolysaccharide to the outer membrane of the cell.
  Evidence for the pathway: by sequence model
Step 4 of 6: UDP-2,3-diacylglucosamine hydrolase, gene lpxH (YPDSF_2713), UniProt A4TP65, EC 3.6.1.54
  UDP-2-N,3-O-bis[(3R)-3-hydroxytetradecanoyl]-alpha-D-glucosamine + H2O = 2-N,3-O-bis[(3R)-3-hydroxytetradecanoyl]-alpha-D-glucosaminyl 1-phosphate + UMP + 2 H(+) [RHEA:25213]
  Cofactors: Mn(2+)
  Location: Cell inner membrane; Peripheral membrane protein; Cytoplasmic side
  Function: Hydrolyzes the pyrophosphate bond of UDP-2,3-diacylglucosamine to yield 2,3-diacylglucosamine 1-phosphate (lipid X) and UMP by catalyzing the attack of water at the alpha-P atom. Involved in the biosynthesis of lipid A, a phosphorylated glycolipid that anchors the lipopolysaccharide to the outer membrane of the cell.
  Evidence for the pathway: by sequence model
Step 6 of 6: Tetraacyldisaccharide 4'-kinase, gene lpxK (YPDSF_2299), UniProt A4TN12, EC 2.7.1.130
  a lipid A disaccharide + ATP = a lipid IVA + ADP + H(+) [RHEA:67840]
  Function: Transfers the gamma-phosphate of ATP to the 4'-position of a tetraacyldisaccharide 1-phosphate intermediate (termed DS-1-P) to form tetraacyldisaccharide 1,4'-bis-phosphate (lipid IVA).
  Evidence for the pathway: by sequence model
